Chlorhexidine gluconate
KEGG compound C08038
Also called: Hibitane gluconate

Properties:
  Formula: C22H30Cl2N10. (C6H12O7)2
  Exact mass: 896.3198
  Mol weight: 897.7572

Classification:
  Animal drugs in Japan > 94  Agents for breeding > 944  Agents for mastitis (except antibiotics, sulfonamide derivatives and preparations) > 9449  Other agents for mastitist
  Animal drugs in Japan > 99  Agents for not mainly purpose of therapeutic > 993  Insecticides and insect-repellents > 9939  Other insecticides and insect repellents

Comment:
  Same as: D00858

Cross-references:
  CAS: 18472-51-0
  PubChem: 10238
